EC 4.1.2.34: 4-(2-carboxyphenyl)-2-oxobut-3-enoate aldolase

Reaction catalysed:
- (3Z)-4-(2-carboxyphenyl)-2-oxobut-3-enoate + H2O = 2-formylbenzoate + pyruvate
Other names: (3E)-4-(2-carboxyphenyl)-2-oxobut-3-enoate 2-carboxybenzaldehyde-lyase; (3Z)-4-(2-carboxyphenyl)-2-oxobut-3-enoate 2-formylbenzoate-lyase; 2'-carboxybenzalpyruvate aldolase
Comments:
- Involved, with EC 1.13.11.38, in the metabolism of phenanthrene in bacteria.
Class: Lyases (EC 4.-.-.-) > Carbon-carbon lyases (EC 4.1.-.-) > Aldehyde-lyases (EC 4.1.2.-)
Rhea reactions: (3Z)-4-(2-carboxyphenyl)-2-oxobut-3-enoate + H2O = 2-formylbenzoate + pyruvate (RHEA:16453)

Swiss-Prot proteins (1 in 1 organisms):
- Nocardioides sp. (strain KP7): phdJ (Q79EM8)
